Relations between molecules in a Homo sapiens pathway from INOH.
These relations were computed from reaction records, so a cited paper may support only one of the underlying steps. Where INOH names a whole class, such as kinases, every member is listed, tested or not.

- Found in complexes with one another: CASP8, FADD [PMID 9501089, 11717445, 14681455, 15383280, 15746428, 18635548 and 4 more].

Genes (2): CASP8, FADD

Pathway: Caspase8 activation signaling ( TNFR1 signaling pathway )